Organism: Escherichia coli K-12 MG1655
Source: ECMDB

Proteins
3-ketoacyl-CoA thiolase (fadA, b3845, P21151); 3-ketoacyl-CoA thiolase_ (fadI, b2342, P76503); Fatty acid oxidation complex subunit alpha_ (fadJ, b2341, P77399); Probable enoyl-CoA hydratase paaF (paaF, b1393, P76082); Short-chain-fatty-acid--CoA ligase (fadK, b1701, P38135)

Metabolites
(2E)-Decenoyl-CoA; (S)-Hydroxydecanoyl-CoA; 3-Oxodecanoyl-CoA; Acetyl-CoA; Adenosine monophosphate; Adenosine triphosphate; Capric acid; Coenzyme A; Decanoyl-CoA (N-C10:0CoA); Hydrogen ion; Lauroyl-CoA; NAD; NADH; Water

Reactions of these enzymes among the pathway's metabolites
1. 3-Oxodecanoyl-CoA + Coenzyme A => Acetyl-CoA + Lauroyl-CoA; enzyme: 3-ketoacyl-CoA thiolase (fadA), 3-ketoacyl-CoA thiolase_ (fadI)

Pathway: fatty acid oxidation (Decanoate) (PW001018)